Lysinuric Protein Intolerance (LPI)
Source: PathBank, through Pathway Commons. Organism: Homo sapiens.
These relations were computed from reaction records, so a cited paper may support only one of the underlying steps.

Network:
- Each of ATP1A1, ATP1A2, ATP1A3, ATP1A4, ATP1B1, ATP1B2, ATP1B3 catalyses a step that precedes the step catalysed by SCN5A, SCNN1A, SCNN1B, SCNN1D, SCNN1G [PMID 1309946, 1325650, 2430951, 2477373, 2559024, 2838329 and 51 more]; SLC12A1 [PMID 2430951, 2477373, 2559024, 2838329, 7629105, 8640224 and 17 more]; SLC12A3 [PMID 2430951, 2477373, 2559024, 2838329, 8528245, 8670281 and 16 more]; SLC12A6 [PMID 2430951, 2477373, 2559024, 2838329, 8663127, 8798450 and 20 more]; SLC1A1 [PMID 2430951, 2477373, 2559024, 2838329, 7521911, 7791878 and 22 more]; SLC38A4 [PMID 1348489, 1376926, 7534987, 8833915, 8954799, 9159180 and 12 more]; SLC3A2 [PMID 1348489, 1376926, 2430951, 2477373, 2559024, 2838329 and 31 more]; SLC6A20 [PMID 2430951, 2477373, 2559024, 2838329, 8798450, 8833915 and 16 more]; SLC7A6 [PMID 2430951, 2477373, 2559024, 2838329, 8798450, 8833915 and 16 more]; SLC7A7 [PMID 2430951, 2477373, 2559024, 2838329, 8798450, 8833915 and 19 more]; SNTA1, SNTB1, SNTB2.
- CLCNKA catalyses a step that precedes the step catalysed by SLC12A1 [PMID 1315307, 1321750, 1379744, 1664410, 1849271, 2155780 and 51 more]; SLC12A3 [PMID 1315307, 1321750, 1379744, 1664410, 1849271, 2155780 and 51 more]; SLC6A20.
- CLIC2 catalyses a step that precedes the step catalysed by SLC12A1, SLC12A3, SLC6A20.
- FXYD2 catalyses a step that precedes the step catalysed by SCN5A, SCNN1A, SCNN1B, SCNN1D, SCNN1G [PMID 1309946, 1325650, 2430951, 2477373, 2559024, 2838329 and 51 more]; SLC12A1 [PMID 2430951, 2477373, 2559024, 2838329, 7629105, 8640224 and 11 more]; SLC12A3 [PMID 2430951, 2477373, 2559024, 2838329, 8528245, 8798450 and 11 more]; SLC12A6 [PMID 2430951, 2477373, 2559024, 2838329, 8663127, 8798450 and 13 more]; SLC1A1 [PMID 2430951, 2477373, 2559024, 2838329, 7521911, 7791878 and 18 more]; SLC38A4, SNTA1, SNTB1, SNTB2; SLC3A2, SLC7A7 [PMID 2430951, 2477373, 2559024, 2838329, 8798450, 8918259 and 13 more]; SLC6A20 [PMID 2430951, 2477373, 2559024, 2838329, 8798450, 8918259 and 9 more]; SLC7A6 [PMID 2430951, 2477373, 2559024, 2838329, 8798450, 8918259 and 9 more].
- HCN4 catalyses a step that precedes the step catalysed by SCN5A, SCNN1A, SCNN1B, SCNN1D, SCNN1G, SLC12A3, SLC12A6, SLC1A1, SLC38A4, SLC3A2, SLC6A20, SLC7A6, SLC7A7, SNTA1, SNTB1, SNTB2; SLC12A1 [PMID 7629105, 8640224, 9023774, 9230439, 9355073, 9452476 and 55 more].
- Each of SCN5A, SCNN1A, SCNN1B, SCNN1D, SCNN1G catalyses a step that precedes the step catalysed by ATP1A1, ATP1A2, ATP1A3, ATP1A4, ATP1B1, ATP1B2, ATP1B3, FXYD2 [PMID 1309946, 1325650, 2430951, 2477373, 2559024, 2838329 and 51 more]; HCN4.
- SLC12A1 catalyses a step that precedes the step catalysed by ATP1A1, ATP1A2, ATP1A3, ATP1A4, ATP1B1, ATP1B2, ATP1B3 [PMID 2430951, 2477373, 2559024, 2838329, 7629105, 8640224 and 15 more]; CLCNKA [PMID 1315307, 1321750, 1379744, 1664410, 1849271, 2155780 and 49 more]; CLIC2; FXYD2 [PMID 2430951, 2477373, 2559024, 2838329, 7629105, 8640224 and 9 more]; HCN4 [PMID 7629105, 8640224, 9023774, 9230439, 9452476, 9831708 and 53 more]; SLC12A6 [PMID 7629105, 8640224, 8663127, 10187864, 10347194, 10600773 and 7 more].
- SLC12A3 catalyses a step that precedes the step catalysed by ATP1A1, ATP1A2, ATP1A3, ATP1A4, ATP1B1, ATP1B2, ATP1B3 [PMID 2430951, 2477373, 2559024, 2838329, 8528245, 8670281 and 14 more]; CLCNKA [PMID 1315307, 1321750, 1379744, 1664410, 1849271, 2155780 and 49 more]; CLIC2, HCN4; FXYD2 [PMID 2430951, 2477373, 2559024, 2838329, 8528245, 8798450 and 9 more]; SLC12A6 [PMID 8528245, 8663127, 8670281, 8812482, 10187864, 10347194 and 7 more].
- SLC12A6 catalyses a step that precedes the step catalysed by ATP1A1, ATP1A2, ATP1A3, ATP1A4, ATP1B1, ATP1B2, ATP1B3 [PMID 2430951, 2477373, 2559024, 2838329, 8663127, 8798450 and 19 more]; FXYD2 [PMID 2430951, 2477373, 2559024, 2838329, 8663127, 8798450 and 12 more]; HCN4; SLC12A1 [PMID 7629105, 8640224, 8663127, 9355073, 9585600, 10187864 and 8 more]; SLC12A3 [PMID 8528245, 8663127, 8670281, 8812482, 10187864, 10347194 and 8 more]; SLC6A20 [PMID 8663127, 10187864, 10347194, 10600773, 12657561, 12739168 and 6 more].
- SLC1A1 catalyses a step that precedes the step catalysed by ATP1A1, ATP1A2, ATP1A3, ATP1A4, ATP1B1, ATP1B2, ATP1B3 [PMID 2430951, 2477373, 2559024, 2838329, 7521911, 7791878 and 19 more]; FXYD2 [PMID 2430951, 2477373, 2559024, 2838329, 7521911, 7791878 and 15 more]; HCN4.
- SLC38A4 catalyses a step that precedes the step catalysed by ATP1A1, ATP1A2, ATP1A3, ATP1A4, ATP1B1, ATP1B2, ATP1B3 [PMID 1348489, 1376926, 7534987, 8833915, 8954799, 9159180 and 12 more]; FXYD2, HCN4.
- SLC3A2 catalyses a step that precedes the step catalysed by ATP1A1, ATP1A2, ATP1A3, ATP1A4, ATP1B1, ATP1B2, ATP1B3 [PMID 1348489, 1376926, 2430951, 2477373, 2559024, 2838329 and 27 more]; FXYD2 [PMID 2430951, 2477373, 2559024, 2838329, 8798450, 8918259 and 9 more]; HCN4.
- SLC6A20 catalyses a step that precedes the step catalysed by ATP1A1, ATP1A2, ATP1A3, ATP1A4, ATP1B1, ATP1B2, ATP1B3 [PMID 2430951, 2477373, 2559024, 2838329, 8798450, 8833915 and 15 more]; CLCNKA, CLIC2, HCN4; FXYD2 [PMID 2430951, 2477373, 2559024, 2838329, 8798450, 8918259 and 8 more]; SLC12A6 [PMID 8663127, 10187864, 10347194, 10600773, 12657561, 12739168 and 6 more].
- SLC7A6 catalyses a step that precedes the step catalysed by ATP1A1, ATP1A2, ATP1A3, ATP1A4, ATP1B1, ATP1B2, ATP1B3 [PMID 2430951, 2477373, 2559024, 2838329, 8798450, 8833915 and 16 more]; FXYD2 [PMID 2430951, 2477373, 2559024, 2838329, 8798450, 8918259 and 9 more]; HCN4.
- SLC7A7 catalyses a step that precedes the step catalysed by ATP1A1, ATP1A2, ATP1A3, ATP1A4, ATP1B1, ATP1B2, ATP1B3 [PMID 2430951, 2477373, 2559024, 2838329, 8798450, 8833915 and 15 more]; FXYD2 [PMID 2430951, 2477373, 2559024, 2838329, 8798450, 8918259 and 9 more]; HCN4.
- Each of SNTA1, SNTB1, SNTB2 catalyses a step that precedes the step catalysed by ATP1A1, ATP1A2, ATP1A3, ATP1A4, ATP1B1, ATP1B2, ATP1B3, FXYD2, HCN4.
- Each of ATP1A1, ATP1A2, ATP1A3, ATP1A4, ATP1B1, ATP1B2, ATP1B3 controls transport of the chemical sodium(1+) [PMID 2430951, 2477373, 2559024, 2838329, 8798450, 8918259 and 7 more]; potassium(1+) [PMID 2430951, 2477373, 2559024, 2838329, 8798450, 8833915 and 10 more].
- CLCNKA controls transport of the chemical chloride [PMID 1315307, 1321750, 1379744, 1664410, 1849271, 2155780 and 47 more].
- CLIC2 controls transport of the chemical chloride.
- FXYD2 controls transport of the chemical potassium(1+), sodium(1+) [PMID 2430951, 2477373, 2559024, 2838329, 8798450, 8918259 and 7 more].
- HCN4 controls transport of the chemical sodium(1+); potassium(1+) [PMID 9023774, 9230439, 9452476, 9831708, 10025409, 10219239 and 51 more].
- Each of SCN5A, SCNN1A, SCNN1B, SCNN1D, SCNN1G controls transport of the chemical sodium(1+) [PMID 1309946, 1325650, 7720699, 8626462, 8987816, 9037075 and 38 more].
- SLC12A1 controls transport of the chemical chloride, potassium(1+) [PMID 7629105, 8640224, 10617769, 12657561, 12739168]; sodium(1+) [PMID 7629105, 8640224].
- SLC12A3 controls transport of the chemical chloride [PMID 8528245, 8670281, 8812482, 12739168]; sodium(1+) [PMID 8528245, 8812482].
- SLC12A6 controls transport of the chemical chloride, potassium(1+) [PMID 8663127, 10187864, 10347194, 10600773, 12106695, 12368912 and 3 more].
- SLC14A2 controls transport of the chemical urea [PMID 2490366, 7989337, 8063771, 8559252, 8647271, 8806637 and 14 more].
- SLC1A1 controls transport of the chemical L-alpha-amino acid; sodium(1+) [PMID 7521911, 7791878, 7859077, 7914198, 9108121, 11242046 and 2 more].
- SLC22A2 controls transport of the chemical organic cation.
- SLC22A6 controls transport of the chemical organic anion.
- SLC38A4 controls transport of the chemical L-alpha-amino acid, sodium(1+).
- Each of SLC3A1, SLC7A9 controls transport of the chemical L-cysteine.
- SLC3A2 controls transport of the chemical L-alpha-amino acid, amino acid; sodium(1+) [PMID 9878049, 10903140].
- SLC4A1 controls transport of the chemical hydrogencarbonate [PMID 2594752, 3015590, 7506871, 7530501, 7683425, 7923606 and 11 more].
- SLC6A20 controls transport of the chemical chloride [PMID 15632147, 18195088, 18400692, 19184091, 19657969]; proline; sodium(1+) [PMID 15632147].
- Each of SLC7A5, SLC7A8 controls transport of the chemical amino acid.
- Each of SLC7A6, SLC7A7 controls transport of the chemical L-alpha-amino acid; sodium(1+) [PMID 9878049, 10903140].
- Each of SNTA1, SNTB1, SNTB2 controls transport of the chemical sodium(1+).
- Found in complexes with one another: ATP1A1, ATP1A2, ATP1A3, ATP1A4, ATP1B1, ATP1B2, ATP1B3, FXYD2 [PMID 14681455, 18075585, 19542013, 21228272, 25772291, 35803952 and 1 more].
- Found in complexes with one another: SLC3A2, SLC7A5 [PMID 9751058, 14681455, 30867591, 33758168].
- Found in complexes with one another: SLC3A2, SLC7A6 [PMID 10903140, 11311135, 14681455, 23940088, 36830670].
- Found in complexes with one another: SLC3A2, SLC7A7 [PMID 9878049, 11311135, 14681455, 23940088, 36830670].
- Found in complexes with one another: SLC3A2, SLC7A8 [PMID 11507094, 14681455, 33758168, 36310334].
- Found in complexes with one another: SCNN1A, SCNN1B, SCNN1D, SCNN1G [PMID 7499195, 12136275, 14681455, 15821171, 16423824, 21775436 and 1 more].
- Found in complexes with one another: SLC3A1, SLC7A9 [PMID 14681455, 32494597, 32817565].

Genes (36): ATP1A1, ATP1A2, ATP1A3, ATP1A4, ATP1B1, ATP1B2, ATP1B3, CLCNKA, CLIC2, FXYD2, HCN4, SCN5A, SCNN1A, SCNN1B, SCNN1D, SCNN1G, SLC12A1, SLC12A3, SLC12A6, SLC14A2, SLC1A1, SLC22A2, SLC22A6, SLC38A4, SLC3A1, SLC3A2, SLC4A1, SLC6A20, SLC7A5, SLC7A6, SLC7A7, SLC7A8, SLC7A9, SNTA1, SNTB1, SNTB2
Small molecules (11): L-alpha-amino acid; L-cysteine; amino acid; chloride; hydrogencarbonate; organic anion; organic cation; potassium(1+); proline; sodium(1+); urea